EC 3.6.1.1: inorganic diphosphatase (BRENDA) (part 17 of 17)
Reaction: diphosphate + H2O = 2 phosphate

Names used (continued):
- inorganic pyrophosphatase; further papers [Lee 2009b, Benini 2011, Park 2010, Huang 2011, May 2011, Amano 1993, Stockbridge 2011, Ilias 2011, Hernandez-Domiguez 2012, Hughes 2012, Kharbhih 2014, Lv 2014, Grzechowiak 2013, Kajander 2013, Yan 2013, Gajadeera 2015, Galizzi 2013, Mishra 2015, Kohn 2012, Ginting 2014a, Ginting 2014b, Pang 2016, McMillan 2016, Anashkin 2019, Mirra 2019]
- inorganic pyrophosphatase; further papers [Grzechowiak 2019, Baykov 2017, Cruz 2018, Hu 2019, Li 2018, Asaoka 2019, He 2017, Jamwal 2017]
- inorganic pyrophosphatase 1; Gallus gallus, Sus scrofa, Homo sapiens, Mus musculus, Bos taurus [Tezuka 2015, Yi 2012]
- inorganic pyrophosphatase-like protein (UniProt); Tribolium castaneum [Mirra 2019]
- inorganic pyrophosphorylase; Eutrema halophilum [He 2017]
- IPP; Haloferax volcanii [McMillan 2016]
- IPP1; Saccharomyces cerevisiae [Asaoka 2019]
- Ipp1p; Saccharomyces cerevisiae [Drake 2010]
- IPPase; Rattus norvegicus, Thermococcus thioreducens, Mus musculus [Panda 2007a, Panda 2007b, Hughes 2012, Kharbhih 2014]
- LHPPase; Homo sapiens [Koike 2006]
- M-PPase; Vigna radiata, Thermotoga maritima [Kajander 2013]
- manganese-dependent inorganic pyrophosphatase; Streptococcus agalactiae [Rantanen 2006]
- manganese-dependent inorganic pyrophosphatase (UniProt); Streptococcus gordonii, Bacillus subtilis, Staphylococcus aureus, Streptococcus agalactiae [Baykov 2017]
- MazG; Thermotoga maritima [Zhang 2003]
- MdPPa; Malus domestica [Li 2018]
- membrane-integral inorganic pyrophosphatase; Candidatus Korarchaeum cryptofilum [Baltscheffsky 2014]
- membrane-integral pyrophosphatase; Vigna radiata, Thermotoga maritima [Kajander 2013]
- miPPase; Candidatus Korarchaeum cryptofilum [Baltscheffsky 2014]
- mitochondrial pyrophosphatase; Homo sapiens [Curbo 2006]
- Mn2+-bound canonical Family II PPase; Streptococcus gordonii, Bacillus subtilis, Staphylococcus aureus, Streptococcus agalactiae [Baykov 2017]
- Mtb PPiase; Mycobacterium tuberculosis [Pratt 2015]
- Mthe_0236 (locus name); Methanothrix thermoacetophila [Berger 2012]
- MtPPA1; Medicago truncatula [Grzechowiak 2019]
- MtPPiase; Mycobacterium tuberculosis [Pang 2016]
- nucleotide-regulated pyrophosphatase; Ethanoligenens harbinense, Desulfitobacterium hafniense [Anashkin 2016]
- OVP1; Oryza sativa [Zhang 2011]
- p26.1a; Papaver rhoeas [de Graaf 2006]
- p26.1b; Papaver rhoeas [de Graaf 2006]
- PfPPase; Plasmodium falciparum [Jamwal 2017]
- PH1907; Pyrococcus horikoshii [Lu 2014]
- Pho-PPase; Pyrococcus horikoshii [Liu 2004b]
- phospholysine phosphohistidine inorganic pyrophosphate phosphatase; Homo sapiens [Koike 2006]
- phosphoprotein p26.1; Papaver rhoeas [de Graaf 2006]
- PPA; Haloferax volcanii [McMillan 2016]
- PPA1; Arabidopsis thaliana, Gallus gallus, Homo sapiens, Sus scrofa, Mus musculus, Bos taurus [Gomez-Garcia 2006, Grzechowiak 2013, Tezuka 2015, Mishra 2015, Yi 2012]
- PPA1 (UniProt); Homo sapiens [Hu 2019]
- PpaC; Staphylococcus aureus, Streptococcus gordonii, Bacillus subtilis, Streptococcus agalactiae [Gajadeera 2015, Baykov 2017]
- PPase; Pyrococcus horikoshii, Helicobacter pylori, Escherichia coli, Streptococcus gordonii, Ascaris suum, Sulfolobus acidocaldarius, Homo sapiens, Saccharomyces cerevisiae, Caenorhabditis elegans, Bacillus subtilis, Hypophthalmichthys nobilis, Vibrio cholerae serotype O1, Mycoplasma suis, Thermococcus onnurineus, Thermus thermophilus, Phaseolus vulgaris, Mycobacterium tuberculosis, Arabidopsis thaliana, Pyrococcus furiosus, Trypanosoma cruzi, Shewanella sp., Tribolium castaneum, Ethanoligenens harbinense, Desulfitobacterium hafniense, Medicago truncatula, Staphylococcus aureus, Clostridium perfringens, Streptococcus agalactiae, Papaver rhoeas, Rhipicephalus microplus, Toxoplasma gondii, Plasmodium falciparum [Liu 2004a, Wu 2005, Jeon 2005, Vainonen 2005, Ilias 2006, Liu 2004b, Islam 2005, Schaefer 1996, Lee 2007, Koike 2006, Oksanen 2007, Rodina 2007a, Sitnik 2007, Rodina 2007b, Ko 2007, Fabrichniy 2007, Samygina 2007, Gao 2008, Chao 2006, Yang 2009, Rodina 2009, Hoelzle 2010, Lee 2009a, Mu 2009, Park 2010]
- PPase; further papers [Ilias 2011, Hernandez-Domiguez 2012, Lv 2014, Grzechowiak 2013, Yan 2013, Galizzi 2013, Kohn 2012, Ginting 2014a, Ginting 2014b, Mirra 2019, Anashkin 2016, Grzechowiak 2019, Baykov 2017, Cruz 2018, Hu 2019, Jamwal 2017]
- PPase 1; Chlamydomonas reinhardtii, Arabidopsis thaliana [Gomez-Garcia 2006]
- PPase 2; Chlamydomonas reinhardtii [Gomez-Garcia 2006]
- ppase-1; Homo sapiens [Curbo 2006]
- PPase-2; Homo sapiens [Curbo 2006]
- PPase1; Vibrio cholerae serotype O1, Arabidopsis thaliana [Salminen 2006, Navarro-De la Sancha 2007]
- PPase2; Vibrio cholerae serotype O1 [Salminen 2006]
- PPase4; Arabidopsis thaliana [Navarro-De la Sancha 2007]
- PPias; Escherichia coli, Mycobacterium tuberculosis [Pang 2016]
- PPIase; Pyrococcus horikoshii, Staphylococcus aureus, Escherichia coli, Mycobacterium tuberculosis [Lu 2014, Gajadeera 2015, Pratt 2015]
- proton-translocating inorganic pyrophosphatase; Trypanosoma cruzi [Drake 2010]
- PYP-1; Caenorhabditis elegans [Ko 2007]
- pyrophosphatase; Ascaris suum, Escherichia coli, Gossypium hirsutum, Thermotoga maritima, Ethanoligenens harbinense, Desulfitobacterium hafniense, Rhipicephalus microplus [Islam 2005, Lee 2005, Beknazarov 2006, Zhang 2003, Anashkin 2016, Cruz 2018]
- pyrophosphate phospho-hydrolase 1; Arabidopsis thaliana [Gomez-Garcia 2006]
- RmPPase; Rhipicephalus microplus [Cruz 2018]
- Rv3628; Mycobacterium tuberculosis [Benini 2011]
- siPPiase; Arabidopsis thaliana [Navarro-De la Sancha 2007]
- soluble inorganic pyrophosphatase; Chlamydomonas reinhardtii, Escherichia coli, Streptococcus gordonii, Blastochloris viridis, Synechocystis sp., Anabaena sp., Pseudanabaena sp., Tribolium castaneum, Malus domestica [Gomez-Garcia 2006, Vainonen 2005, Ilias 2006, Gomez-Garcia 2007, Mirra 2019, Li 2018]
- soluble inorganic pyrophosphatase 2; Chlamydomonas reinhardtii [Gomez-Garcia 2006]
- soluble pyrophosphatase; Vibrio cholerae serotype O1 [Salminen 2006]
- soluble-type yeast PPase; Saccharomyces cerevisiae [Asaoka 2019]
- sPPAse; Chlamydomonas reinhardtii, Blastochloris viridis, Synechocystis sp., Anabaena sp., Pseudanabaena sp., Papaver rhoeas, Malus domestica [Gomez-Garcia 2006, Gomez-Garcia 2007, de Graaf 2006, Li 2018]
- ST2226 (locus name); Sulfurisphaera tokodaii [Manabe 2011]
- Tc-sPPase; Tribolium castaneum [Mirra 2019]
- TC004566; Tribolium castaneum [Mirra 2019]
- TcasGA2_TC004566 (locus name); Tribolium castaneum [Mirra 2019]
- TgPPase; Toxoplasma gondii [Jamwal 2017]
- ThPP1; Eutrema halophilum [He 2017]
- Tm-PPase; Thermotoga maritima [Belogurov 2005]
- TM0913; Thermotoga maritima [Zhang 2003]
- V-PPase; Vigna radiata, Vitis vinifera, Oryza sativa, Thermotoga maritima [Van 2005, Venter 2006, Zhang 2011, Perez-Castineira 2001]
- vacuolar H(+)-PPase; Malus domestica [Dong 2011]
- vacuolar H(+)-pyrophosphatase; Vitis vinifera [Venter 2006]
- vacuolar H+-pyrophosphatase; Vigna radiata [Van 2005]
- vacuolar H+-translocating inorganic pyrophosphatase; Vigna radiata, Malus domestica, Oryza sativa [Van 2005, Dong 2011, Zhang 2011]
- vacuolar H+-translocating pyrophosphatase; Arabidopsis thaliana [Asaoka 2019]
- vacuolar pyrophosphatase; Vitis vinifera [Venter 2006]
- VHP; Malus domestica [Dong 2011]
- VP1; Trypanosoma cruzi [Drake 2010]
- VSP; Trypanosoma cruzi [Galizzi 2013]
- VVPP1; Vitis vinifera [Venter 2006]

pH Optimum:
- 7.2 8.6 broad optimum, the pH optimum shifts with binding of Mg2+, overview; Gossypium hirsutum [Beknazarov 2006]
- 9 10; Solanum tuberosum [Naganna 1955]

Organism:
- cv. 108-F; Gossypium hirsutum [Beknazarov 2006]
- yeast; Saccharomyces cerevisiae [Bunick 1978]

Specific activity (µmol/min/mg):
- 415 purified native enzyme; Gossypium hirsutum [Beknazarov 2006]

References:
[Naganna 1955] Naganna, B.; Raman, A.; Venugopal, B.; Sripathi, C.E. Potato pyrophosphatases (1955), Biochem. J., 60, 215-223.
[Bunick 1978] Bunick, G.; McKenna, G.P.; Scarbrough, F.E.; Uberbacher, E.C.; Voet, D. The x-ray structure of yeast inorganic pyrophosphosphatase at 5.5. Ang. Resolution (1978), Acta Crystallogr. Sect. B Struct. Sci., 34, 3210-3215.
[Liu 2004a] Liu, B.; Li, X.; Gao, R.; Zhou, W.; Xie, G.; Bartlam, M.; Pang, H.; Feng, Y.; Rao, Z. Crystallization and preliminary X-ray analysis of inorganic pyrophosphatase from the hyperthermophilic archaeon Pyrococcus horikoshii OT3 (2004), Acta Crystallogr. Sect. D, 60, 577-579.
[Wu 2005] Wu, C.A.; Lokanath, N.K.; Kim, D.Y.; Park, H.J.; Hwang, H.Y.; Kim, S.T.; Suh, S.W.; Kim, K.K. Structure of inorganic pyrophosphatase from Helicobacter pylori (2005), Acta Crystallogr. Sect. D, D61, 1459-1464.
[Rantanen 2006] Rantanen, M.K.; Lehtioe, L.; Rajagopal, L.; Rubens, C.E.; Goldman, A. Crystallization and preliminary crystallographic analysis of two Streptococcus agalactiae proteins: the family II inorganic pyrophosphatase and the serine/threonine phosphatase (2006), Acta Crystallogr. Sect. F, 62, 891-894.
[Jeon 2005] Jeon, S.J.; Ishikawa, K. Characterization of the family I inorganic pyrophosphatase from Pyrococcus horikoshii OT3 (2005), Archaea, 1, 385-389.
[Gomez-Garcia 2006] Gomez-Garcia, M.R.; Losada, M.; Serrano, A. A novel subfamily of monomeric inorganic pyrophosphatases in photosynthetic eukaryotes (2006), Biochem. J., 395, 211-221.
[Vainonen 2005] Vainonen, J.P.; Vorobyeva, N.N.; Rodina, E.V.; Nazarova, T.I.; Kurilova, S.A.; Skoblov, J.S.; Avaeva, S.M. Metal-free PPi activates hydrolysis of MgPPi by an Escherichia coli inorganic pyrophosphatase (2005), Biochemistry (Moscow), 70, 69-78.
[Salminen 2006] Salminen, A.; Ilias, M.; Belogurov, G.A.; Baykov, A.A.; Lahti, R.; Young, T. Two soluble pyrophosphatases in Vibrio cholerae: transient redundancy or enduring cooperation? (2006), Biochemistry (Moscow), 71, 978-982.
[Van 2005] Van, R.C.; Pan, Y.J.; Hsu, S.H.; Huang, Y.T.; Hsiao, Y.Y.; Pan, R.L. Role of transmembrane segment 5 of the plant vacuolar H+-pyrophosphatase (2005), Biochim. Biophys. Acta, 1709, 84-94.
[Ilias 2006] Ilias, M.; Young, T.W. Streptococcus gordonii soluble inorganic pyrophosphatase: An important role for the interdomain region in enzyme activity (2006), Biochim. Biophys. Acta, 1764, 1299-1306.
[Liu 2004b] Liu, B.; Bartlam, M.; Gao, R.; Zhou, W.; Pang, H.; Liu, Y.; Feng, Y.; Rao, Z. Crystal structure of the hyperthermophilic inorganic pyrophosphatase from the archaeon Pyrococcus horikoshii (2004), Biophys. J., 86, 420-427.
[Curbo 2006] Curbo, S.; Lagier-Tourenne, C.; Carrozzo, R.; Palenzuela, L.; Lucioli, S.; Hirano, M.; Santorelli, F.; Arenas, J.; Karlsson, A.; Johansson, M. Human mitochondrial pyrophosphatase: cDNA cloning and analysis of the gene in patients with mtDNA depletion syndromes (2006), Genomics, 87, 410-416.
[Islam 2005] Islam, M.K.; Miyoshi, T.; Yamada, M.; Tsuji, N. Pyrophosphatase of the roundworm Ascaris suum plays an essential role in the worms molting and development (2005), Infect. Immun., 73, 1995-2004.
[Venter 2006] Venter, M.; Groenewald, J.H.; Botha, F.C. Sequence analysis and transcriptional profiling of two vacuolar H(+)-pyrophosphatase isoforms in Vitis vinifera (2006), J. Plant Res., 119, 469-478.
[Lee 2005] Lee, J.W.; Lee, D.S.; Bhoo, S.H.; Jeon, J.S.; Lee, Y.H.; Hahn, T.R. Transgenic Arabidopsis plants expressing Escherichia coli pyrophosphatase display both altered carbon partitioning in their source leaves and reduced photosynthetic activity (2005), Plant Cell Rep., 24, 374-382.
[Schaefer 1996] Schaefer, T.; Boenisch, H.; Kardinahl, S.; Schmidt, C.; Schaefer, G. Three extremely thermostable proteins from Sulfolobuc and a reappraisal of the 'traffic rules' (1996), Biol. Chem., 377, 505-512.
[Lee 2007] Lee, M.J.; Huang, H.; Lin, W.; Yang, R.R.; Liu, C.L.; Huang, C.Y. Activation of Helicobacter pylori inorganic pyrophosphatase and the importance of Cys16 in thermostability, enzyme activation and quaternary structure (2007), Arch. Microbiol., 188, 473-482.
[Koike 2006] Koike, E.; Toda, S.; Yokoi, F.; Izuhara, K.; Koike, N.; Itoh, K.; Miyazaki, K.; Sugihara, H. Expression of new human inorganic pyrophosphatase in thyroid diseases: its intimate association with hyperthyroidism (2006), Biochem. Biophys. Res. Commun., 341, 691-696.
[Oksanen 2007] Oksanen, E.; Ahonen, A.K.; Tuominen, H.; Tuominen, V.; Lahti, R.; Goldman, A.; Heikinheimo, P. A complete structural description of the catalytic cycle of yeast pyrophosphatase (2007), Biochemistry, 46, 1228-1239.
[Rodina 2007a] Rodina, E.V.; Vorobyeva, N.N.; Kurilova, S.A.; Sitnik, T.S.; Nazarova, T.I. ATP as effector of inorganic pyrophosphatase of Escherichia coli. The role of residue Lys112 in binding effectors (2007), Biochemistry (Moscow), 72, 100-108.
[Sitnik 2007] Sitnik, T.S.; Avaeva, S.M. Binding of substrate at the effector site of pyrophosphatase increases the rate of its hydrolysis at the active site (2007), Biochemistry (Moscow), 72, 68-76.
[Rodina 2007b] Rodina, E.V.; Vorobyeva, N.N.; Kurilova, S.A.; Belenikin, M.S.; Fedorova, N.V.; Nazarova, T.I. ATP as effector of inorganic pyrophosphatase of Escherichia coli. Identification of the binding site for ATP (2007), Biochemistry (Moscow), 72, 93-99.
[Panda 2007a] Panda, H.; Pandey, R.S.; Debata, P.R.; Supakar, P.C. Age-dependent differential expression and activity of rat liver cytosolic inorganic pyrophosphatase gene (2007), Biogerontology, 8, 517-525.
[Gomez-Garcia 2007] Gomez-Garcia, M.R.; Losada, M.; Serrano, A. Comparative biochemical and functional studies of family I soluble inorganic pyrophosphatases from photosynthetic bacteria (2007), FEBS J., 274, 3948-3959.
[Ko 2007] Ko, K.M.; Lee, W.; Yu, J.R.; Ahnn, J. PYP-1, inorganic pyrophosphatase, is required for larval development and intestinal function in C. elegans (2007), FEBS Lett., 581, 5445-5453.
[Panda 2007b] Panda, H.; Pandey, R.S.; Debata, P.R.; Supakar, P.C. Cloning, expression, and functional analysis of rat liver cytosolic inorganic pyrophosphatase gene and characterization of its functional promoter (2007), Gene Expr., 14, 13-22.
[Fabrichniy 2007] Fabrichniy, I.P.; Lehtioe, L.; Tammenkoski, M.; Zyryanov, A.B.; Oksanen, E.; Baykov, A.A.; Lahti, R.; Goldman, A. A trimetal site and substrate distortion in a family II inorganic pyrophosphatase (2007), J. Biol. Chem., 282, 1422-1431.
[Samygina 2007] Samygina, V.R.; Moiseev, V.M.; Rodina, E.V.; Vorobyeva, N.N.; Popov, A.N.; Kurilova, S.A.; Nazarova, T.I.; Avaeva, S.M.; Bartunik, H.D. Reversible inhibition of Escherichia coli inorganic pyrophosphatase by fluoride: trapped catalytic intermediates in cryo-crystallographic studies (2007), J. Mol. Biol., 366, 1305-1317.
[Gao 2008] Gao, R.; Xue, C.; Yuan, L.; Zhang, J.; Li, Z.; Xue, Y.; Feng, H. Purification and characterization of pyrophosphatase from bighead carp (Aristichthys nobilis) (2008), Lebensm. Wiss. Technol., 41, 254-261.
[de Graaf 2006] de Graaf, B.H.; Rudd, J.J.; Wheeler, M.J.; Perry, R.M.; Bell, E.M.; Osman, K.; Franklin, F.C.; Franklin-Tong, V.E. Self-incompatibility in Papaver targets soluble inorganic pyrophosphatases in pollen (2006), Nature, 444, 490-493.
[Navarro-De la Sancha 2007] Navarro-De la Sancha, E.; Coello-Coutino, M.P.; Valencia-Turcotte, L.G.; Hernandez-Dominguez, E.E.; Trejo-Yepes, G.; Rodriguez-Sotres, R. Characterization of two soluble inorganic pyrophosphatases from Arabidopsis thaliana (2007), Plant Sci., 172, 796-807.
[Chao 2006] Chao, T.; Huang, H.; Tsai, J.; Huang, C.; Sun, Y. Kinetic and structural properties of inorganic pyrophosphatase from the pathogenic bacterium Helicobacter pylori (2006), Proteins, 65, 670-680.
[Beknazarov 2006] Beknazarov, B.O.; Valikhanov, M.N. Some characteristics of cotton pyrophosphatase activation by magnesium (2006), Russ. J. Plant Physiol., 53, 48-53.
[Yang 2009] Yang, L.; Liao, R.Z.; Yu, J.G.; Liu, R.Z. DFT study on the mechanism of Escherichia coli inorganic pyrophosphatase (2009), J. Phys. Chem. B, 113, 6505-6510.
[Drake 2010] Drake, R.; Serrano, A.; Perez-Castineira, J.R. N-Terminal chimaeras with signal sequences enhance the functional expression and alter the subcellular localization of heterologous membrane-bound inorganic pyrophosphatases in yeast (2010), Biochem. J., 426, 147-157.
[Rodina 2009] Rodina, E.V.; Samygina, V.R.; Vorobyeva, N.N.; Sitnik, T.S.; Kurilova, S.A.; Nazarova, T.I. Structural and kinetic features of family I inorganic pyrophosphatase from Vibrio cholerae (2009), Biochemistry (Moscow), 74, 734-742.
[Hoelzle 2010] Hoelzle, K.; Peter, S.; Sidler, M.; Kramer, M.M.; Wittenbrink, M.M.; Felder, K.M.; Hoelzle, L.E. Inorganic pyrophosphatase in uncultivable hemotrophic mycoplasmas: identification and properties of the enzyme from Mycoplasma suis (2010), BMC Microbiol., 10, 194.
[Lee 2009a] Lee, H.S.; Cho, Y.; Kim, Y.J.; Lho, T.O.; Cha, S.S.; Lee, J.H.; Kang, S.G. A novel inorganic pyrophosphatase in Thermococcus onnurineus NA1 (2009), FEMS Microbiol. Lett., 300, 68-74.
[Mu 2009] Mu, H.; Zhou, S.M.; Xia, Y.; Zou, H.; Meng, F.; Yan, Y.B. Inactivation and unfolding of the hyperthermophilic inorganic pyrophosphatase from Thermus thermophilus by sodium dodecyl sulfate (2009), Int. J. Mol. Sci., 10, 2849-2859.
[Lee 2009b] Lee, H.S.; Kim, Y.J.; Lee, J.H.; Kang, S.G. Identification and characterization of inorganic pyrophosphatase and PAP phosphatase from Thermococcus onnurineus NA1 (2009), J. Bacteriol., 191, 3415-3419.
[Benini 2011] Benini, S.; Wilson, K. Structure of the Mycobacterium tuberculosis soluble inorganic pyrophosphatase Rv3628 at pH 7.0 (2011), Acta Crystallogr. Sect. F, 67, 866-870.
[Park 2010] Park, S.; Lee, B.; Park, K.; Chong, Y.; Yoon, M.; Jeon, S.; Kim, D. Facilitation of polymerase chain reaction with thermostable inorganic pyrophosphatase from hyperthermophilic archaeon Pyrococcus horikoshii (2010), Appl. Microbiol. Biotechnol., 85, 807-812.
[Huang 2011] Huang, H.; Patskovsky, Y.; Toro, R.; Farelli, J.D.; Pandya, C.; Almo, S.C.; Allen, K.N.; Dunaway-Mariano, D. Divergence of structure and function in the haloacid dehalogenase enzyme superfamily: Bacteroides thetaiotaomicron BT2127 is an inorganic pyrophosphatase (2011), Biochemistry, 50, 8937-8949.
[May 2011] May, A.; Berger, S.; Hertel, T.; Koeck, M. The Arabidopsis thaliana phosphate starvation responsive gene AtPPsPase1 encodes a novel type of inorganic pyrophosphatase (2011), Biochim. Biophys. Acta, 1810, 178-185.
[Amano 1993] Amano, T.; Wakagi, T.; Oshima, T. An ecto-enzyme from Sulfolobus acidocaldarius strain 7 which catalyzes hydrolysis of inorganic pyrophosphate, ATP, and ADP: purification and characterization (1993), J. Biochem., 114, 329-333.
[Stockbridge 2011] Stockbridge, R.B.; Wolfenden, R. Enhancement of the rate of pyrophosphate hydrolysis by nonenzymatic catalysts and by inorganic pyrophosphatase (2011), J. Biol. Chem., 286, 18538-18546.
[Ilias 2011] Ilias, M.; White, S.A.; Young, T.W. Isoleucine 259 and isoleucine 260 residues in Streptococcus gordonii soluble inorganic pyrophosphatase play an important role in enzyme activity (2011), J. Biosci. Bioeng., 112, 8-13.
[Dong 2011] Dong, Q.L.; Liu, D.D.; An, X.H.; Hu, D.G.; Yao, Y.X.; Hao, Y.J. MdVHP1 encodes an apple vacuolar H(+)-PPase and enhances stress tolerance in transgenic apple callus and tomato (2011), J. Plant Physiol., 168, 2124-2133.
[Zhang 2011] Zhang, J.; Li, J.; Wang, X.; Chen, J. OVP1, a vacuolar H+-translocating inorganic pyrophosphatase (V-PPase), overexpression improved rice cold tolerance (2011), Plant Physiol. Biochem., 49, 33-38.
[Hernandez-Domiguez 2012] Hernandez-Domiguez, E.E.; Valencia-Turcotte, L.G.; Rodriguez-Sotres, R. Changes in expression of soluble inorganic pyrophosphatases of Phaseolus vulgaris under phosphate starvation (2012), Plant Sci., 187, 39-48.
[Manabe 2011] Manabe, F.; Shoun, H.; Wakagi, T. Conserved residues in membrane-bound acid pyrophosphatase from Sulfolobus tokodaii, a thermoacidophilic archaeon (2011), Extremophiles, 15, 359-364.
[Berger 2012] Berger, S.; Welte, C.; Deppenmeier, U. Acetate activation in Methanosaeta thermophila: characterization of the key enzymes pyrophosphatase and acetyl-CoA synthetase (2012), Archaea, 2012, 315153.
[Lu 2014] Lu, D.; Xie, G.; Gao, R. Cloning, purification, and characterization of inorganic pyrophosphatase from the hyperthermophilic archaea Pyrococcus horikoshii (2014), Protein Expr. Purif., 99, 94-98.
[Hughes 2012] Hughes, R.C.; Coates, L.; Blakeley, M.P.; Tomanicek, S.J.; Langan, P.; Kovalevsky, A.Y.; Garcia-Ruiz, J.M.; Ng, J.D. Inorganic pyrophosphatase crystals from Thermococcus thioreducens for X-ray and neutron diffraction (2012), Acta Crystallogr. Sect. F, 68, 1482-1487.
[Kharbhih 2014] Kharbhih, W.J.; Sharma, R. Age-dependent increased expression and activity of inorganic pyrophosphatase in the liver of male mice and its further enhancement with short- and long-term dietary restriction (2014), Biogerontology, 15, 81-86.
[Lv 2014] Lv, W.; Banerjee, B.; Molland, K.L.; Seleem, M.N.; Ghafoor, A.; Hamed, M.I.; Wan, B.; Franzblau, S.G.; Mesecar, A.D.; Cushman, M. Synthesis of 3-(3-aryl-pyrrolidin-1-yl)-5-aryl-1,2,4-triazines that have antibacterial activity and also inhibit inorganic pyrophosphatase (2014), Bioorg. Med. Chem., 22, 406-418.
[Grzechowiak 2013] Grzechowiak, M.; Sikorski, M.; Jaskolski, M. Inorganic pyrophosphatase (PPase) from a higher plant (2013), Biotechnologia, 94, 35-37.
[Kajander 2013] Kajander, T.; Kellosalo, J.; Goldman, A. Inorganic pyrophosphatases: one substrate, three mechanisms (2013), FEBS Lett., 587, 1863-1869.
[Yan 2013] Yan, X.; Dong, Q.; Zheng, M.; Yang, Z. Characterization of a family I-liked alkaline-resistant inorganic pyrophosphatase from the hyperthermophilic archaeon Pyrococcus furiosus for rapid determination of sugar nucleotidyltransferase at high temperature (2013), J. Mol. Catal. B, 98, 15-20.
[Baltscheffsky 2014] Baltscheffsky, H.; Persson, B. On an early gene for membrane-integral inorganic pyrophosphatase in the genome of an apparently pre-luca extremophile, the archaeon Candidatus Korarchaeum cryptofilum (2014), J. Mol. Evol., 78, 140-147.
[Gajadeera 2015] Gajadeera, C.S.; Zhang, X.; Wei, Y.; Tsodikov, O.V. Structure of inorganic pyrophosphatase from Staphylococcus aureus reveals conformational flexibility of the active site (2015), J. Struct. Biol., 189, 81-86.
[Tezuka 2015] Tezuka, Y.; Herai, N.; Inomata, Y.; Kagami, K.; Yamauchi, J.; Nishigori, H.; Sanbe, A. Upregulation of inorganic pyrophosphatase 1 as a JNK phosphatase in hypothyroid embryonic chick cerebellum (2015), Life Sci., 128, 94-100.
[Galizzi 2013] Galizzi, M.; Bustamante, J.M.; Fang, J.; Miranda, K.; Soares Medeiros, L.C.; Tarleton, R.L.; Docampo, R. Evidence for the role of vacuolar soluble pyrophosphatase and inorganic polyphosphate in Trypanosoma cruzi persistence (2013), Mol. Microbiol., 90, 699-715.
[Mishra 2015] Mishra, D.R.; Chaudhary, S.; Krishna, B.M.; Mishra, S.K. Identification of critical elements for regulation of inorganic pyrophosphatase (PPA1) in MCF7 breast cancer cells (2015), PLoS ONE, 10, e0124864.
[Yi 2012] Yi, Y.J.; Sutovsky, M.; Kennedy, C.; Sutovsky, P. Identification of the inorganic pyrophosphate metabolizing, ATP substituting pathway in mammalian spermatozoa (2012), PLoS ONE, 7, e34524.
[Kohn 2012] Kohn, G.; Delvaux, D.; Lakaye, B.; Servais, A.C.; Scholer, G.; Fillet, M.; Elias, B.; Derochette, J.M.; Crommen, J.; Wins, P.; Bettendorff, L. High inorganic triphosphatase activities in bacteria and mammalian cells: identification of the enzymes involved (2012), PLoS ONE, 7, e43879.
[Ginting 2014a] Ginting, E.L.; Iwasaki, S.; Maeganeku, C.; Motoshima, H.; Watanabe, K. Expression, purification, and characterization of cold-adapted inorganic pyrophosphatase from psychrophilic Shewanella sp. AS-11 (2014), Prep. Biochem. Biotechnol., 44, 480-492.
[Ginting 2014b] Ginting, E.L.; Maeganeku, C.; Motoshima, H.; Watanabe, K. Spectroscopic analyses of manganese ions effects on the conformational changes of inorganic pyrophosphatase from psychrophilic Shewanella sp. AS-11 (2014), Protein J., 33, 11-17.
[Belogurov 2005] Belogurov, G.; Malinen, A.; Turkina, M.; Jalonen, U.; Rytkönen, K.; Baykov, A.; Lahti, R. Membrane-bound pyrophosphatase of Thermotoga maritima requires sodium for activity (2005), Biochemistry, 44, 2088-2096 .
[Perez-Castineira 2001] Perez-Castineira, J.; Lopez-Marques, R.; Losada, M.; Serrano, A. A thermostable K+-stimulated vacuolar-type pyrophosphatase from the hyperthermophilic bacterium Thermotoga maritima (2001), FEBS Lett., 496, 6-11 .
[Zhang 2003] Zhang, J.; Zhang, Y.; Inouye, M. Thermotoga maritima MazG protein has both nucleoside triphosphate pyrophosphohydrolase and pyrophosphatase activities (2003), J. Biol. Chem., 278, 21408-21414 .
[Pang 2016] Pang, A.H.; Garzan, A.; Larsen, M.J.; McQuade, T.J.; Garneau-Tsodikova, S.; Tsodikov, O.V. Discovery of allosteric and selective inhibitors of inorganic pyrophosphatase from Mycobacterium tuberculosis (2016), ACS Chem. Biol., 11, 3084-3092 .
[McMillan 2016] McMillan, L.J.; Hepowit, N.L.; Maupin-Furlow, J.A. Archaeal inorganic pyrophosphatase displays robust activity under high-salt conditions and in organic solvents (2016), Appl. Environ. Microbiol., 82, 538-548 .
[Anashkin 2019] Anashkin, V.A.; Orlov, V.N.; Lahti, R.; Baykov, A.A. An arginine residue involved in allosteric regulation of cystathionine beta-synthase (CBS) domain-containing pyrophosphatase (2019), Arch. Biochem. Biophys., 662, 40-48 .
[Mirra 2019] Mirra, B.; Carvalho, K.; Curitiba, B.; Ribeiro, L.; Moraes, J.; da Silva, J.R.; Costa, E.P.; da Fonseca, R.N.; Campos, E. Inorganic pyrophosphatase from the red flour beetle (Tribolium castaneum) modulates mitochondrial polyphosphate metabolism (2019), Arch. Insect Biochem. Physiol., 102, e21606 .
[Anashkin 2016] Anashkin, V.A.; Salminen, A.; Vorobjeva, N.N.; Lahti, R.; Baykov, A.A. An asparagine residue mediates intramolecular communication in nucleotide-regulated pyrophosphatase (2016), Biochem. J., 473, 2097-2107 .
[Grzechowiak 2019] Grzechowiak, M.; Ruszkowski, M.; Sliwiak, J.; Szpotkowski, K.; Sikorski, M.; Jaskolski, M. Crystal structures of plant inorganic pyrophosphatase, an enzyme with a moonlighting autoproteolytic activity (2019), Biochem. J., 476, 2297-2319 .
[Baykov 2017] Baykov, A.A.; Anashkin, V.A.; Salminen, A.; Lahti, R. Inorganic pyrophosphatases of family II - two decades after their discovery (2017), FEBS Lett., 591, 3225-3234 .
[Cruz 2018] Cruz, C.S.; Costa, E.P.; Machado, J.A.; Silva, J.N.; Romeiro, N.C.; Moraes, J.; Silva, J.R.; Fonseca, R.N.; Vaz, I.S.; Logullo, C.; Campos, E. A soluble inorganic pyrophosphatase from the cattle tick Rhipicephalus microplus capable of hydrolysing polyphosphates (2018), Insect Mol. Biol., 27, 260-267 .
[Pratt 2015] Pratt, A.C.; Dewage, S.W.; Pang, A.H.; Biswas, T.; Barnard-Britson, S.; Cisneros, G.A.; Tsodikov, O.V. Structural and computational dissection of the catalytic mechanism of the inorganic pyrophosphatase from Mycobacterium tuberculosis (2015), J. Struct. Biol., 192, 76-87 .
[Hu 2019] Hu, S.; Zhu, L.; Lam, C.W.; Guo, L.; Lin, Z.; Qiu, B.; Wong, K.Y.; Chen, G.; Liu, Z. Fluorometric determination of the activity of inorganic pyrophosphatase and its inhibitors by exploiting the peroxidase mimicking properties of a two-dimensional metal organic framework (2019), Mikrochim. Acta, 186, 190 .
[Li 2018] Li, W.; Meng, D.; Gu, Z.; Yang, Q.; Yuan, H.; Li, Y.; Chen, Q.; Yu, J.; Liu, C.; Li, T. Apple S-RNase triggers inhibition of tRNA aminoacylation by interacting with a soluble inorganic pyrophosphatase in growing self-pollen tubes invitro (2018), New Phytol., 218, 579-593 .
[Asaoka 2019] Asaoka, M.; Inoue, S.I.; Gunji, S.; Kinoshita, T.; Maeshima, M.; Tsukaya, H.; Ferjani, A. Excess pyrophosphate within guard cells delays stomatal closure (2019), Plant Cell Physiol., 60, 875-887 .
[He 2017] He, R.; Yu, G.; Han, X.; Han, J.; Li, W.; Wang, B.; Huang, S.; Cheng, X. ThPP1 gene, encodes an inorganic pyrophosphatase in Thellungiella halophila, enhanced the tolerance of the transgenic rice to alkali stress (2017), Plant Cell Rep., 36, 1929-1942 .
[Jamwal 2017] Jamwal, A.; Yogavel, M.; Abdin, M.Z.; Jain, S.K.; Sharma, A. Structural and biochemical characterization of apicomplexan inorganic pyrophosphatases (2017), Sci. Rep., 7, 5255 .